Organism: Escherichia coli K-12 MG1655
EC: 6.3.4.16, 6.3.5.5
General function: Involved in ATP binding
Specific function: 2 ATP + L-glutamine + HCO(3)(-) + H(2)O = 2 ADP + phosphate + L-glutamate + carbamoyl phosphate

Reactions:
Hydrogen carbonate + Water + L-Glutamine + 2 Adenosine triphosphate => 2 Adenosine diphosphate + Phosphate + L-Glutamic acid + 2 Hydrogen ion + Carbamoylphosphate + 2 ADP + L-Glutamate

Metabolites:
Adenosine triphosphate; ADP; Carbamoylphosphate; Carbonic acid; Hydrogen carbonate; Hydrogen ion; Inorganic phosphate; L-Glutamate; L-Glutamine; Phosphate; Water

Gene Ontology:
Function: adenyl nucleotide binding; adenyl ribonucleotide binding; ATP binding; binding; carbamoyl-phosphate synthase activity; catalytic activity; ligase activity; ligase activity, forming carbon-nitrogen bonds; nucleoside binding; purine nucleoside binding
Process: metabolic process; nitrogen compound metabolic process

References:
PMID 9278503, PMID 6377309, PMID 16738553, PMID 6308632, PMID 6330744, PMID 9174345, PMID 10587438, PMID 9636022, PMID 10089390, PMID 10428826, PMID 10029528, PMID 1630901

Protein: Carbamoyl-phosphate synthase large chain (carB, b0033, UniProt P00968); also called Carbamoyl-phosphate synthetase ammonia chain